Sterol profiling of Leishmania parasites using a new HPLC-tandem mass spectrometry-based method and antifungal azoles as chemical probes reveals a key intermediate sterol that supports a branched ergosterol biosynthetic pathway
Sterol profiling of Leishmania parasites using a new HPLC-tandem mass spectrometry-based method and antifungal azoles as chemical probes reveals a key intermediate sterol that supports a branched ergosterol biosynthetic pathway. Mei Feng, et al. Int J Parasitol Drugs Drug Resist. 2022 Dec;20:27-42. PMC9418051, SF1

Proposed branched ergosterol biosynthesis pathway in Leishmania. A similar pathway was proposed previously by Goad et al. ().
